PPP1CC (protein phosphatase 1, catalytic subunit, gamma isozyme)
Signalling relations curated in SPIKE. Organism: Homo sapiens.

Member of: PP1 (complex)
Interacts with: CDK2 (Y2H) [PMID 17145710]; CDKN2A (Y2H) [PMID 17145710]; PPP1R14B (IP) [PMID 17022978]; BCL2 (Y2H) [PMID 17145710]; CCND3 (Y2H) [PMID 17145710]; CDK4 (Y2H) [PMID 17145710]; BCL2L1 (Y2H) [PMID 17145710]; BIRC5 (Y2H) [PMID 17145710]; MAX (Y2H) [PMID 17145710]; RIPK3 (Y2H) [PMID 14743216, 17145710]; CDC34 (Y2H) [PMID 17145710]; TLX1 [PMID 9009195]; PPP1R2 (IP) [PMID 16189514]; PCNA (Y2H) [PMID 17145710]; MAP3K3 (Y2H) [PMID 14743216, 17145710]; CCND1 (Y2H) [PMID 17145710]; CDK1 (Y2H) [PMID 17145710]; ESR1 (Y2H) [PMID 17145710]; ATM (Y2H) [PMID 17145710]; ZFYVE9 (IP) [PMID 15231748, 16189514]; SKP1 (Y2H) [PMID 17145710]; EIF2S1 (Y2H) [PMID 17145710]; IKBKG (Y2H) [PMID 14743216, 17145710]; TP53 (Y2H) [PMID 17145710]; TP53BP2 (IP) [PMID 16713569]